A KEGG ortholog group

Reactions catalysed:
L-Galactose + NADP+ <=> L-Galactono-1,5-lactone + NADPH + H+ (R12156)

Pathways:
Ascorbate and aldarate metabolism (map00053)
Metabolic pathways (map01100)

The ortholog described above: L-galactose 1-dehydrogenase (NADP+)
KEGG ortholog K23003
Symbol: lgaA
EC: 1.1.1.445

Cross-references:
COG: COG0667

References:
Hobbs ME et al. l-Galactose metabolism in Bacteroides vulgatus from the human gut microbiota. Biochemistry 53:4661-70 (2014) doi:10.1021/bi500656m
